iSDY_1059: Lipopolysaccharide Biosynthesis,  Recycling
Organism: Shigella dysenteriae Sd197
6 reactions and 3 genes.

- R1 glucosyl glucosyl glucosyl inner core oligosaccharide lipid A with laurate + UDPgalactose -> R1 galactosyl glucosyl glucosyl glucosyl inner core oligosaccharide lipid A with laurate + H+ + UDP in the cytosol. Galactosyltransferase I  LPS R1 core synthesis, encoded by rfaJ [SDY_4058].
- R1 galactosyl glucosyl glucosyl glucosyl inner core oligosaccharide lipid A with laurate + UDPgalactose -> Core oligosaccharide lipid A with laurate + H+ + UDP in the cytosol. Galactosyltransferase II  LPS R1 core synthesis, encoded by waaW [SDY_4056].
- ATP + Heptosyl phospho heptosyl heptosyl kdo2 lipidA with laurate -> ADP + H+ + R1 inner core oligosaccharide lipid A E coli with laurate in the cytosol. LPS heptose kinase II  LPS core synthesis, encoded by rfaY [SDY_4057].
- ATP + Heptosyl-phospho-heptosyl-heptosyl-kdo2-lipidA -> ADP + H+ + R1 inner core oligosaccharide lipid A E coli in the cytosol. LPS heptose kinase II  LPS core synthesis, encoded by rfaY [SDY_4057].
- R1 glucosyl glucosyl glucosyl inner core oligosaccharide lipid A + UDPgalactose -> R1 galactosyl glucosyl glucosyl glucosyl inner core oligosaccharide lipid A + H+ + UDP in the cytosol. Galactosyltransferase I  LPS R1 core synthesis, encoded by rfaJ [SDY_4058].
- R1 galactosyl glucosyl glucosyl glucosyl inner core oligosaccharide lipid A + UDPgalactose -> Core oligosaccharide lipid A + H+ + UDP in the cytosol. Galactosyltransferase II  LPS R1 core synthesis, encoded by waaW [SDY_4056].

Genes: waaW, rfaJ, rfaY